MNXR117933: squalene synthase

Reaction: 2 diphosphate (MNXM11) + squalene (MNXM1363956) + NAD(P) (MNXM137) = 2 (2E,6E)-farnesyl diphosphate (MNXM1363833) + NAD(P)H (MNXM162231)
Not balanced or not checked.
Compounds:
- diphosphate (MNXM11; chebi:33019), HO7P2, charge -3, SMILES [H]OP(=O)([O-])OP(=O)([O-])[O-]
- squalene (MNXM1363956; chebi:15440), C30H50, charge 0, SMILES CC(C)=CCC/C(C)=C/CC/C(C)=C/CC/C=C(\C)CC/C=C(\C)CCC=C(C)C
- NAD(P) (MNXM137; metacycM:NAD-P-OR-NOP), C21H25N7O14P2*, charge -1, SMILES [*]O[C@@H]1[C@H](O)[C@@H](COP(=O)([O-])OP(=O)([O-])OC[C@H]2O[C@@H]([N+]3=CC=CC(C(N)=O)=C3)[C@H](O)[C@@H]2O)O[C@H]1N1C=NC2=C(N)N=CN=C21
- (2E,6E)-farnesyl diphosphate (MNXM1363833; chebi:175763), C15H25O7P2, charge -3, SMILES CC(C)=CCC/C(C)=C/CC/C(C)=C/COP(=O)([O-])OP(=O)([O-])[O-]
- NAD(P)H (MNXM162231; metacycM:NADH-P-OR-NOP), C21H26N7O14P2*, charge -2, SMILES [*]O[C@@H]1[C@H](O)[C@@H](COP(=O)([O-])OP(=O)([O-])OC[C@H]2O[C@@H](N3C=CCC(C(N)=O)=C3)[C@H](O)[C@@H]2O)O[C@H]1N1C=NC2=C1N=CN=C2N
EC numbers: 2.5.1.21 (squalene synthase)

The same reaction in each source database:
- MetaCyc RXN-13162: 2 (2E,6E)-farnesyl diphosphate + NAD(P)H + H+ => squalene + 2 diphosphate + NAD(P)+
- ModelSEED rxn23431 (squalene synthase; RXN-13162.c): 2 Farnesyldiphosphate + NADH-P-OR-NOP = 2 PPi + H+ + Supraene + NAD-P-OR-NOP
